# 3-deoxy-manno-octulosonate cytidylyltransferase (gene KDSB, UniProt A6L9D4, HMDBP13729); also called CMP-2-keto-3-deoxyoctulosonic acid synthase, CKS, CMP-KDO synthase

Organism: Parabacteroides distasonis ATCC 8503
EC: 2.7.7.38
Specific function: Activates KDO (a required 8-carbon sugar) for incorporation into bacterial lipopolysaccharide in Gram-negative bacteria.
Domains: CTP_transf_3 (PF02348)

## Associated metabolites
Lipopolysaccharide

## Pathways
CMP-3-deoxy-D-manno-octulosonate biosynthesis; Lipopolysaccharide biosynthesis (map00540)

## Gene Ontology
Biological process: CMP-keto-3-deoxy-D-manno-octulosonic acid biosynthetic process; lipopolysaccharide biosynthetic process
Cellular component: cytoplasm
Molecular function: 3-deoxy-manno-octulosonate cytidylyltransferase activity

## References
PMID 17579514